Central pathway through which sleep disturbance and AD pathology is connected is through neuroinflammation caused by AB deposition ()
Sleep Disturbances in MCI and AD: Neuroinflammation as a Possible Mediating Pathway. Victoria M. Pak, et al. Front Aging Neurosci. 2020;12:69. PMC7227443, FIGURE 1

A central pathway through which sleep disturbance and AD pathology is connected is through neuroinflammation caused by Aβ deposition (). Microglia and astrocytes are both activated and release inflammatory factors in response to Aβ (). Additionally, disruption of internal clock gene function in microglia causes an increase in their release (). AD pathology may damage neural pathways and lead to calcification within the pineal gland (, ). This leads to a reduction in the amount of melatonin which in turn causes sleep disturbance (). This relationship is bidirectional, as sleep disturbance is linked to disruptions of melatonin release (). Melatonin has anti-inflammatory properties, reducing the release of these factors by attenuating the release of NF-κB (). Additionally, melatonin reduces amyloid precursor protein (APP), thus protecting against Aβ creation (). However, Aβ, by binding toll-like receptors of the pineal gland, may block melatonin release, leading to sleep disturbance in AD (). Noradrenaline, released from the locus coeruleus (LC) also plays an anti-inflammatory role, as the neurotransmitter can reduce the release of inflammatory factors (). Low adrenergic input from the LC to the extracellular space (ECS, location of astrocytes) during sleep is required to allow Aβ and other metabolite clearance to occur (). The LC-noradrenergic system activates with cortico-hippocampal neuronal replay during NREM EEG slow oscillations, suggesting a prominent role in sleep dependent memory consolidation (; ). Thus, inappropriate activation of the LC may compromise its role in memory consolidation during sleep and reduce Aβ clearance, leading to AD pathology. Finally, sleep disturbance has been independently linked to the release of inflammatory factors and increased blood brain barrier (BBB) permeability (; ). Sleep disturbance is correlated with increased Aβ deposition and may be occurring through any of the above pathways (; ; ).
